alpha-Linolenic acid metabolism in an organism that the file does not name
Subsystem of OptFlux repository model iCyj826, a genome-scale metabolic model of an organism that the file does not name. It holds 3 reactions and 1 gene.
The model file names no subsystems; reactions are grouped by the subsystem or pathway that their identifiers have in BiGG, VMH, KEGG or MetaCyc, so a group may be only a fragment of its pathway.

1. rxn07681, EC 2.3.1.16
   Acetyl-CoA + OPC6-CoA <-> CoA + 3-Oxo-OPC8-CoA  (cytosol)
   Genes: Cyan7822_1326

2. rxn07685, EC 2.3.1.16
   Acetyl-CoA + OPC4-CoA <-> CoA + 3-Oxo-OPC6-CoA  (cytosol)
   Genes: Cyan7822_1326

3. rxn07689, EC 2.3.1.16
   Acetyl-CoA + (+)-7-Isojasmonic acid CoA <-> CoA + 3-Oxo-OPC4-CoA  (cytosol)
   Genes: Cyan7822_1326